Lipopolysaccharide Biosynthesis / Recycling in Shigella flexneri 2a str. 301
Subsystem of iSF_1195, a genome-scale metabolic model of Shigella flexneri 2a str. 301. It holds 56 reactions and 43 genes.

1. Core oligosaccharide lipid A transport via ABC system (periplasm)
   ATP [cytosol] + Core oligosaccharide lipid A [cytosol] + H2O [cytosol] -> ADP [cytosol] + Core oligosaccharide lipid A [periplasm] + H+ [cytosol] + Phosphate [cytosol]
   Genes: msbA [SF0910]

2. Lipid A core kinase (periplasm)
   Core oligosaccharide lipid A + Undecaprenyl diphosphate -> Core oligosaccharide lipid A diphosphate + Undecaprenyl phosphate  (periplasm)
   Genes: SF2261

3. Core oligosaccharide lipid A diphosphate transport via ABC system (periplasm to extracellular)
   ATP [cytosol] + Core oligosaccharide lipid A diphosphate [periplasm] + H2O [cytosol] -> ADP [cytosol] + Core oligosaccharide lipid A diphosphate [extracellular space] + H+ [cytosol] + Phosphate [cytosol]
   Genes: yhbN [SF3240] and yhbG [SF3241] and yrbK [SF3239] and yjgP [SF4228] and yjgQ [SF4227]

4. Undecaprenyl phosphate transport (cytoplasm to periplasm)
   Undecaprenyl phosphate [periplasm] -> Undecaprenyl phosphate [cytosol]

5. Undecaprenyl phosphate-L-Ara4FN transferase
   Undecaprenyl phosphate + Uridine 5''-diphospho-{beta}-4-deoxy-4-formamido-L-arabinose -> Undecaprenyl phosphate-4-amino-4-formyl-L-arabinose + UDP  (cytosol)
   Genes: SF2333

6. Undecaprenyl phosphate-L-Ara4FN formylase
   H2O + Undecaprenyl phosphate-4-amino-4-formyl-L-arabinose -> Formate + Undecaprenyl phosphate-4-amino-4-deoxy-L-arabinose  (cytosol)
   Genes: SF2335

7. Transport (cytoplasm to periplasm)
   Undecaprenyl phosphate-4-amino-4-deoxy-L-arabinose [cytosol] -> Undecaprenyl phosphate-4-amino-4-deoxy-L-arabinose [periplasm]
   Genes: arnE and SF2337

8. 4-amino-4-deoxy-L-arabinotransferase (LPS lipid A modification, periplasmic face of membrane))
   Core oligosaccharide lipid A + Undecaprenyl phosphate-4-amino-4-deoxy-L-arabinose -> 4-Amino-4-deoxy-L-arabinose modified core oligosaccharide lipid A + Undecaprenyl phosphate  (periplasm)
   Genes: arnT [SF2336]

9. Arabinose modified core oligosaccharide lipid A transport via ABC system (periplasm to extracellular)
   4-Amino-4-deoxy-L-arabinose modified core oligosaccharide lipid A [periplasm] + ATP [cytosol] + H2O [cytosol] -> 4-Amino-4-deoxy-L-arabinose modified core oligosaccharide lipid A [extracellular space] + ADP [cytosol] + H+ [cytosol] + Phosphate [cytosol]
   Genes: yhbN [SF3240] and yhbG [SF3241] and yrbK [SF3239] and yjgP [SF4228] and yjgQ [SF4227]

10. Core oligosaccharide lipid A transport via ABC system (periplasm to extracellular)
   ATP [cytosol] + Core oligosaccharide lipid A [periplasm] + H2O [cytosol] -> ADP [cytosol] + Core oligosaccharide lipid A [extracellular space] + H+ [cytosol] + Phosphate [cytosol]
   Genes: yhbN [SF3240] and yhbG [SF3241] and yrbK [SF3239] and yjgP [SF4228] and yjgQ [SF4227]

11. Core oligosaccharide lipid A:hexadecanoate transferase (n-C16:0) (extracellular membrane)
   Core oligosaccharide lipid A + H+ + Hexadecanoate (n-C16:0) -> H2O + Hepta-acylated core oligosaccharide lipid A (E. coli)  (extracellular space)
   Genes: pagP [SF0658]

12. Enterobacterial common antigen transferase (flippase, cytoplasm to periplasm)
   Undecaprenyl-diphospho N-acetylglucosamine-N-acetylmannosaminuronate-N-acetamido-4,6-dideoxy-D-galactose [cytosol] -> Undecaprenyl-diphospho N-acetylglucosamine-N-acetylmannosaminuronate-N-acetamido-4,6-dideoxy-D-galactose [periplasm]
   Genes: wzxE [SF3866]

13. Enterobacterial common antigen polymerase (periplasm)
   (enterobacterial common antigen)x2 undecaprenyl-diphosphate + Undecaprenyl-diphospho N-acetylglucosamine-N-acetylmannosaminuronate-N-acetamido-4,6-dideoxy-D-galactose -> (enterobacterial common antigen)x3 undecaprenyl-diphosphate + H+ + Undecaprenyl diphosphate  (periplasm)
   Genes: wecF [SF3868] and wzzE [SF3859]

14. Enterobacterial common antigen polymerase (periplasm)
   (enterobacterial common antigen)x3 undecaprenyl-diphosphate + Undecaprenyl-diphospho N-acetylglucosamine-N-acetylmannosaminuronate-N-acetamido-4,6-dideoxy-D-galactose -> (enterobacterial common antigen)x4 undecaprenyl-diphosphate + H+ + Undecaprenyl diphosphate  (periplasm)
   Genes: wecF [SF3868] and wzzE [SF3859]

15. Enterobacterial common antigen polymerase (periplasm)
   2 Undecaprenyl-diphospho N-acetylglucosamine-N-acetylmannosaminuronate-N-acetamido-4,6-dideoxy-D-galactose -> (enterobacterial common antigen)x2 undecaprenyl-diphosphate + H+ + Undecaprenyl diphosphate  (periplasm)
   Genes: wecF [SF3868] and wzzE [SF3859]

16. Enterobacterial common antigen (x4) core oligosaccharide lipid A transport via ABC system (periplasm to extracellular)
   ATP [cytosol] + (enterobacterial common antigen)x4 core oligosaccharide lipid A [periplasm] + H2O [cytosol] -> ADP [cytosol] + (enterobacterial common antigen)x4 core oligosaccharide lipid A [extracellular space] + H+ [cytosol] + Phosphate [cytosol]
   Genes: yhbN [SF3240] and yhbG [SF3241] and yrbK [SF3239] and yjgP [SF4228] and yjgQ [SF4227]

17. Glucosyltransferase I (LPS core synthesis)
   Inner core oligosaccharide lipid A (E coli) + UDPglucose -> Glucosyl-inner core oligosaccharide lipid A + H+ + UDP  (cytosol)
   Genes: waaG [SF3668]

18. KDO(2)-lipid IV A transport via ABC system (periplasm to extracellular)
   ATP [cytosol] + H2O [cytosol] + KDO(2)-lipid IV(A) [periplasm] -> ADP [cytosol] + H+ [cytosol] + KDO(2)-lipid IV(A) [extracellular space] + Phosphate [cytosol]
   Genes: yhbN [SF3240] and yhbG [SF3241] and yrbK [SF3239] and yjgP [SF4228] and yjgQ [SF4227]

19. 3-deoxy -D-manno-octulosonic -acid 8-phosphate synthase, EC 2.5.1.55
   D-Arabinose 5-phosphate + H2O + Phosphoenolpyruvate -> 3-Deoxy-D-manno-octulosonate 8-phosphate + Phosphate  (cytosol)
   Genes: kdsA [SF1218]

20. 3-deoxy-manno-octulosonate-8-phosphatase, EC 3.1.3.45
   H2O + 3-Deoxy-D-manno-octulosonate 8-phosphate -> 3-Deoxy-D-manno-2-octulosonate + Phosphate  (cytosol)
   Genes: yrbI [SF3238]

21. 3-deoxy-manno-octulosonate cytidylyltransferase, EC 2.7.7.38
   CTP + 3-Deoxy-D-manno-2-octulosonate -> CMP-3-deoxy-D-manno-octulosonate + Diphosphate  (cytosol)
   Genes: kdsB [SF0914]

22. 3-deoxy-D-manno-octulosonic acid transferase, EC 2.4.99.12
   CMP-3-deoxy-D-manno-octulosonate + 2,3,2'3'-Tetrakis(beta-hydroxymyristoyl)-D-glucosaminyl-1,6-beta-D-glucosamine 1,4'-bisphosphate -> CMP + H+ + KDO-lipid IV(A)  (cytosol)
   Genes: kdtA [SF3672]

23. 3-deoxy-D-manno-octulosonic acid transferase, EC 2.4.99.13
   CMP-3-deoxy-D-manno-octulosonate + KDO-lipid IV(A) -> CMP + H+ + KDO(2)-lipid IV(A)  (cytosol)
   Genes: kdtA [SF3672]

24. Endotoxin Synthesis (lauroyl transferase), EC 2.3.1.241
   Dodecanoyl-ACP (n-C12:0ACP) + KDO(2)-lipid IV(A) -> Acyl carrier protein + KDO(2)-lipid IV(A) with laurate  (cytosol)
   Genes: htrB [SF1061]

25. UDP-N-acetylglucosamine acyltransferase, EC 2.3.1.129
   (R)-3-Hydroxytetradecanoyl-[acyl-carrier protein] + UDP-N-acetyl-D-glucosamine <-> Acyl carrier protein + UDP-3-O-(3-hydroxytetradecanoyl)-N-acetylglucosamine  (cytosol)
   Genes: acpP [SF1098] and lpxA [SF0171]

26. UDP-3-O-acetylglucosamine deacetylase, EC 3.5.1.108
   H2O + UDP-3-O-(3-hydroxytetradecanoyl)-N-acetylglucosamine -> Acetate + UDP-3-O-(3-hydroxytetradecanoyl)-D-glucosamine  (cytosol)
   Genes: lpxC [SF0093]

27. UDP-3-O-(3-hydroxymyristoyl)glucosamine acyltransferase, EC 2.3.1.191
   (R)-3-Hydroxytetradecanoyl-[acyl-carrier protein] + UDP-3-O-(3-hydroxytetradecanoyl)-D-glucosamine -> Acyl carrier protein + H+ + UDP-2,3-bis(3-hydroxytetradecanoyl)glucosamine  (cytosol)
   Genes: lpxD [SF0169]

28. Lipid A disaccaride synthase, EC 2.4.1.182
   2,3-Bis(3-hydroxytetradecanoyl)-beta-D-glucosaminyl 1-phosphate + UDP-2,3-bis(3-hydroxytetradecanoyl)glucosamine -> H+ + Lipid A Disaccharide + UDP  (cytosol)
   Genes: lpxB [SF0172]

29. Tetraacyldisaccharide 4'kinase, EC 2.7.1.130
   ATP + Lipid A Disaccharide -> ADP + H+ + 2,3,2'3'-Tetrakis(beta-hydroxymyristoyl)-D-glucosaminyl-1,6-beta-D-glucosamine 1,4'-bisphosphate  (cytosol)
   Genes: lpxK [SF0911]

30. UDP-sugar hydrolase, EC 3.6.1.54
   H2O + UDP-2,3-bis(3-hydroxytetradecanoyl)glucosamine -> 2 H+ + 2,3-Bis(3-hydroxytetradecanoyl)-beta-D-glucosaminyl 1-phosphate + UMP  (cytosol)
   Genes: ybbF [SF0455]

31. Endotoxin Synthesis (myristoyl transferase), EC 2.3.1.243
   KDO(2)-lipid IV(A) with laurate + Myristoyl-ACP (n-C14:0ACP) -> Acyl carrier protein + KDO(2)-lipid (A)  (cytosol)
   Genes: msbB [SF1865]

32. Heptosyltransferase I (LPS core synthesis), EC 2.4
   ADP-L-glycero-D-manno-heptose + KDO(2)-lipid (A) -> ADP + H+ + Heptosyl-kdo2-lipidA  (cytosol)
   Genes: rfaC [SF3661]

33. Heptosyltransferase II (LPS core synthesis), EC 2
   ADP-L-glycero-D-manno-heptose + Heptosyl-kdo2-lipidA -> ADP + H+ + Heptosyl-heptosyl-kdo2-lipidA  (cytosol)
   Genes: rfaF [SF3660]

34. LPS heptose kinase I (LPS core synthesis)
   ATP + Heptosyl-heptosyl-kdo2-lipidA -> ADP + H+ + Phospho-heptosyl-heptosyl-kdo2-lipidA  (cytosol)
   Genes: waaP [SF3667]

35. Heptosyltransferase III (LPS core synthesis)
   ADP-L-glycero-D-manno-heptose + Phospho-heptosyl-heptosyl-kdo2-lipidA -> ADP + H+ + Heptosyl-phospho-heptosyl-heptosyl-kdo2-lipidA  (cytosol)
   Genes: waaQ [SF3669]

36. Lipid A transport via ABC system (periplasm)
   ATP [cytosol] + H2O [cytosol] + KDO(2)-lipid (A) [cytosol] -> ADP [cytosol] + H+ [cytosol] + KDO(2)-lipid (A) [periplasm] + Phosphate [cytosol]
   Genes: msbA [SF0910]

37. Lipid A transport via ABC system (periplasm to extracellular)
   ATP [cytosol] + H2O [cytosol] + KDO(2)-lipid (A) [periplasm] -> ADP [cytosol] + H+ [cytosol] + KDO(2)-lipid (A) [extracellular space] + Phosphate [cytosol]
   Genes: yhbN [SF3240] and yhbG [SF3241] and yrbK [SF3239] and yjgP [SF4228] and yjgQ [SF4227]

38. Lipid A:hexadecanoate transferase (n-C16:0) (extracellular membrane)
   H+ + Hexadecanoate (n-C16:0) + KDO(2)-lipid (A) -> H2O + Hepta-acylated KDO(2)-lipid (A)  (extracellular space)
   Genes: pagP [SF0658]

39. Phosphoethanolamine transferase (c-C16:1)
   KDO(2)-lipid (A) + Phosphatidylethanolamine (dihexadec-9enoyl, n-C16:1) -> 1,2-Diacyl-sn-glycerol (dihexadec-9-enoyl, n-C16:1) + Phosphoethanolamine KDO(2)-lipid (A)  (periplasm)
   Genes: yhjW [SF3580]

40. Phosphoethanolamine lipid A transport via ABC system (periplasm to extracellular)
   ATP [cytosol] + Phosphoethanolamine KDO(2)-lipid (A) [periplasm] + H2O [cytosol] -> ADP [cytosol] + Phosphoethanolamine KDO(2)-lipid (A) [extracellular space] + H+ [cytosol] + Phosphate [cytosol]
   Genes: yhbN [SF3240] and yhbG [SF3241] and yrbK [SF3239] and yjgP [SF4228] and yjgQ [SF4227]

41. Phosphoethanolamine transferase (c-C16:1)
   KDO(2)-lipid (A) + Phosphatidylethanolamine (dioctadec-11-enoyl, n-C18:1) -> 1,2-Diacyl-sn-glycerol (dioctadec-11-enoyl, n-C18:1) + Phosphoethanolamine KDO(2)-lipid (A)  (periplasm)
   Genes: yhjW [SF3580]

42. Endotoxin Synthesis (palmitoleoyl ACP)
   Cis-hexadec-9-enoyl-[acyl-carrier protein] (n-C16:1) + KDO(2)-lipid IV(A) -> Acyl carrier protein + KDO(2)-lipid IV(A) with palmitoleoyl  (cytosol)
   Genes: ddg [SF2444]

43. Endotoxin Synthesis (myristoyl transferase)
   KDO(2)-lipid IV(A) with palmitoleoyl + Myristoyl-ACP (n-C14:0ACP) -> Acyl carrier protein + Cold adapted KDO(2)-lipid (A)  (cytosol)
   Genes: msbB [SF1865]

44. Lipid (cold) A transport via ABC system (periplasm)
   ATP [cytosol] + H2O [cytosol] + Cold adapted KDO(2)-lipid (A) [cytosol] -> ADP [cytosol] + H+ [cytosol] + Cold adapted KDO(2)-lipid (A) [periplasm] + Phosphate [cytosol]
   Genes: msbA [SF0910]

45. Cold lipid A transport via ABC system (periplasm to extracellular)
   ATP [cytosol] + H2O [cytosol] + Cold adapted KDO(2)-lipid (A) [periplasm] -> ADP [cytosol] + H+ [cytosol] + Cold adapted KDO(2)-lipid (A) [extracellular space] + Phosphate [cytosol]
   Genes: yhbN [SF3240] and yhbG [SF3241] and yrbK [SF3239] and yjgP [SF4228] and yjgQ [SF4227]

46. O16 antigen (x4) core oligosaccharide lipid A transport via ABC system (periplasm to extracellular)
   ATP [cytosol] + H2O [cytosol] + (O16 antigen)x4 core oligosaccharide lipid A [periplasm] -> ADP [cytosol] + H+ [cytosol] + (O16 antigen)x4 core oligosaccharide lipid A [extracellular space] + Phosphate [cytosol]
   Genes: yhbN [SF3240] and yhbG [SF3241] and yrbK [SF3239] and yjgP [SF4228] and yjgQ [SF4227]

47. Rhamanosyl-N-acetylglucosamyl-undecaprenyl diphosphate O-acetyltransferase (LPS O16 antigen biosynthesis)
   Acetyl-CoA + Rhamanosyl-N-acetylglucosamyl-undecaprenyl diphosphate -> O-acetyl-rhamanosyl-N-acetylglucosamyl-undecaprenyl diphosphate + CoA  (cytosol)
   Genes: wbbJ

48. Glucosyltransferase II (LPS O16 antigen biosynthesis)
   Galactofuranosyl-glucosyl-O-acetyl-rhamanosyl-N-acetylglucosamyl-undecaprenyl diphosphate + UDPglucose -> H+ + O16 antigen undecaprenyl diphosphate + UDP  (cytosol)

49. Sedoheptulose 7-phosphate isomerase, EC 5.3.1.28
   Sedoheptulose 7-phosphate -> D-Glycero-D-manno-heptose 7-phosphate  (cytosol)
   Genes: gmhA [SF0272]

50. D-glycero-D-manno-heptose 7-phosphate kinase
   ATP + D-Glycero-D-manno-heptose 7-phosphate -> ADP + D-Glycero-D-manno-heptose 1,7-bisphosphate + H+  (cytosol)
   Genes: SF3093

51. D-glycero-D-manno-heptose 1,7-bisphosphate phosphatase
   D-Glycero-D-manno-heptose 1,7-bisphosphate + H2O -> D-Glycero-D-manno-heptose 1-phosphate + Phosphate  (cytosol)
   Genes: yaeD [SF0191]

52. D-glycero-D-manno-hepose 1-phosphate adenyltransferase, EC 2.7.7.70
   ATP + D-Glycero-D-manno-heptose 1-phosphate + H+ -> ADP-D-glycero-D-manno-heptose + Diphosphate  (cytosol)
   Genes: SF3093

53. ADP-D-glycero-D-manno-heptose epimerase, EC 5.1.3.20
   ADP-D-glycero-D-manno-heptose -> ADP-L-glycero-D-manno-heptose  (cytosol)
   Genes: rfaD [SF3659]

54. UDP-glucuronate C-4'' decarboxylase, EC 1.1.1.305
   NAD+ + UDP-D-glucuronate -> CO2 + NADH + UDP-4-keto-pyranose  (cytosol)
   Genes: SF2334

55. UDP-4''-ketopentose:UDP-4-amino-4-deoxy-L-arabinose aminotransferase, EC 2.6.1.87
   L-Glutamate + UDP-4-keto-pyranose <-> 2-Oxoglutarate + Uridine 5''-diphospho-{beta}-4-deoxy-4-amino-L-arabinose  (cytosol)
   Genes: SF2332

56. UDP-L-Ara4N formyltransferase, EC 2.1.2.13
   10-Formyltetrahydrofolate + Uridine 5''-diphospho-{beta}-4-deoxy-4-amino-L-arabinose -> H+ + 5,6,7,8-Tetrahydrofolate + Uridine 5''-diphospho-{beta}-4-deoxy-4-formamido-L-arabinose  (cytosol)
   Genes: SF2334

Genes: yhbN, yhbG, yrbK, yjgP, yjgQ, rfaD, SF2261, msbA, wecF, wzzE, wzxE, htrB, msbB, ddg, waaG, SF3093, yaeD, waaP, rfaC, rfaF, waaQ, arnT, kdsB, yrbI, pagP, kdsA, lpxB, kdtA, wbbJ, yhjW, gmhA, lpxK, SF2334, SF2332, lpxD, lpxC, arnE, SF2337, acpP, lpxA, SF2335, SF2333, ybbF